MK-4815
Type: synthetic organic

Targets:
-  (pIC50 7.5; plasmodium falciparum 3d7; [3H]-hypoxanthine incorporation; PMID 22314528)
-  (pIC50 8.4; plasmodium falciparum k1; [3H]-hypoxanthine incorporation; PMID 22314528)
-  (pIC50 7.4; plasmodium falciparum nf54; [3H]-hypoxanthine incorporation; PMID 22314528)
-  (pIC50 8.0; plasmodium falciparum fcr3; [3H]-hypoxanthine incorporation; PMID 22314528)
-  (pIC50 8.1; plasmodium falciparum v1/s; [3H]-hypoxanthine incorporation; PMID 22314528)
-  (pIC50 7.4; plasmodium falciparum dd2; [3H]-hypoxanthine incorporation; PMID 22314528)